MNXR185456: reaction in the MetaNetX namespace

Reaction: GDP (MNXM1103285) = GDP-alpha-D-mannose (MNXM1104188) + IPC (MNXM738383)
Not balanced or not checked.
Compounds:
- GDP (MNXM1103285; chebi:58189), C10H12N5O11P2, charge -3, SMILES NC1=NC2=C(N=CN2[C@@H]2O[C@H](COP(=O)([O-])OP(=O)([O-])[O-])[C@@H](O)[C@H]2O)C(=O)N1
- GDP-alpha-D-mannose (MNXM1104188; chebi:57527), C16H23N5O16P2, charge -2, SMILES NC1=NC2=C(N=CN2[C@@H]2O[C@H](COP(=O)([O-])OP(=O)([O-])O[C@H]3O[C@H](CO)[C@@H](O)[C@H](O)[C@@H]3O)[C@@H](O)[C@H]2O)C(=O)N1
- IPC (MNXM738383; seedM:cpd27295), C47H91NO13P*2, charge -1, SMILES [*]CCCCCCCCCCCCCCCCCCCCC[C@H](O)C(=O)N[C@@H](COP(=O)([O-])O[C@@H]1[C@H](O)[C@H](O)[C@@H](O)[C@H](O)[C@H]1O)[C@H](O)[C@H](O)CCCCCCCCCCCCCC[*]

The same reaction in each source database:
- ModelSEED rxn43960: GDP-mannose + IPC = GDP + H+
